Candidate Homo sapiens genes, from OCR of the figure and alias matching: TNF, FAS, TRADD, FADD, BID, BCL2, BAX, APAF1

Caption: The process of apoptosis. There exist two distinct pathways that can result in apoptosis, namely the intrinsic pathway (also known as the mitochondrial pathway) and the extrinsic pathway (also known as the death receptor pathway). Despite their differences, these pathways can converge and trigger apoptosis. The intrinsic pathway is activated by various cytotoxic agents, growth factors, or nutrient deficiencies, leading to an increase in the expression of BH3-only proteins that exhibit a strong affinity for BCL2, a pro-survival protein that plays a role in anti-apoptosis. The interaction between NH3-only proteins and BCL-2 results in the release of BAX and BAK, which subsequently oligomerize and assemble into structures that breach the outer membrane of mitochondria, leading to MOMP and the release of cytochrome C into the cytoplasm. The cytoplasmic cytochrome C then binds to APF1, promoting apoptosome formation and inducing apoptosis. This process recruits the precursor of apoptosis initiator pro-caspase9 to the apoptosome, where it is cleaved and becomes bioactive caspase 9. Apoptosis may be induced by TNF/FASL through binding to TNFR/FAS, which leads to the activation of pro-caspase8 to caspase8 via FADD or TRADD. The resulting bioactive caspase8 can directly proteolyze effector caspase3/7. In addition to its direct role in apoptosis, caspase8 can also induce apoptosis indirectly. Specifically, caspase8 activates Bid, which is then transformed into tBID and, in conjunction with the intrinsic pathway, initiates apoptosis.
Paper: Programmed Cell Death in Liver Fibrosis. Ruoyu Gao, et al. J Inflamm Res. 2023;16(2):NA. PMC10478980, F4
Pathway figure: Process of apoptosis
